CTF3 (SGD:S000004373)
Organism: Saccharomyces cerevisiae S288C
Type: Gene Ontology causal activity model

Annotated activities:
- CTF3 acts in establishment of mitotic sister chromatid cohesion [mutant phenotype: PMID 19730685]
- CTF3 acts in DNA replication initiation [mutant phenotype: PMID 20980819]
- CTF3 acts in mitotic spindle assembly checkpoint signaling [mutant phenotype: PMID 22426531]
- CTF3 acts in chromosome segregation [mutant phenotype: PMID 11782448]
- CTF3 has no recorded molecular function [no data found: GO_REF:0000015]
Other statements:
- CTF3 (located in kinetochore) [direct assay: PMID 11782448]